Purine metabolism
Source: PANTHER, through Pathway Commons. Organism: Homo sapiens.
Genes (27): ADA, ADCY3, ALLC, AMPD3, APRT, ATIC, GART, GDA, GMPS, GUCY2D, GUK1, HPRT1, IMPDH2, NME1, NME2, NME3, NME4, NME5, NME6, NME7, NT5E, PDE1A, PDE6A, PDE6B, PNP, RRM1, XDH
Small molecules (33): 10-formyltetrahydrofolic acid; 2'-deoxyguanosine; 2'-deoxyinosine; 3',5'-cyclic AMP; 3',5'-cyclic GMP; 5-O-phosphono-alpha-D-ribofuranosyl diphosphate; 5-phospho-beta-D-ribosylamine; 7,9-dihydro-1H-purine-2,6,8(3H)-trione; 9H-xanthine; ADP; ATP; GDP; IMP; adenine; adenosine; adenosine 5'-monophosphate; allantoin; alpha-D-ribose 1-phosphate; ammonia; ammonium; dADP; dATP; dGDP; dGTP; glycine; guanine; guanosine; guanosine 5'-monophosphate; hypoxanthine; inosine; phosphate ion; urea; xanthosine
The pairs below are inferred automatically from reactions and complexes. Any citations are for those, not for the pair itself.

Network:
- ADA catalyses a step that precedes the step catalysed by PNP [PMID 114517, 1384322, 2104852, 3029074, 3182793, 6087295 and 7 more].
- AMPD3 catalyses a step that precedes the step catalysed by NT5E.
- GDA catalyses a step that precedes the step catalysed by XDH [PMID 2372926, 3966794, 6094556, 8670112, 10075721, 17301077 and 2 more].
- GMPS catalyses a step that precedes the step catalysed by GUK1 [PMID 197968, 211390, 8089153, 8663313, 17277075, 23816837].
- GUK1 catalyses a step that precedes the step catalysed by NME5 [PMID 8663313].
- IMPDH2 catalyses a step that precedes the step catalysed by GMPS [PMID 942489, 7706277, 7763314, 7903306, 8089153, 16464785 and 1 more].
- Each of NME1, NME2 catalyses a step that precedes the step catalysed by RRM1 [PMID 9924799, 14729598, 16376858].
- Each of NME3, NME6 catalyses a step that precedes the step catalysed by RRM1 [PMID 14729598, 16376858].
- NME4 catalyses a step that precedes the step catalysed by RRM1 [PMID 9098850, 16376858].
- Each of NME5, NME7 catalyses a step that precedes the step catalysed by RRM1 [PMID 16376858].
- PNP catalyses a step that precedes the step catalysed by ADA [PMID 6087295, 9305963, 12381379, 15016824]; APRT [PMID 6087295, 9305963, 14674717, 15196008]; HPRT1 [PMID 114517, 3008106, 6087295, 6093778, 6853490, 9132023 and 3 more]; XDH [PMID 114517, 2104852, 2610112, 3029074, 6094556, 6771276 and 4 more].
- RRM1 catalyses a step that precedes the step catalysed by NME1, NME2 [PMID 9924799, 14729598, 16376858]; NME3, NME6 [PMID 14729598, 16376858]; NME4 [PMID 9098850, 9099850, 16376858]; NME5, NME7 [PMID 16376858].
- Each of glycine, 5-phospho-beta-D-ribosylamine is consumed under control of GART.
- 10-formyltetrahydrofolic acid is consumed under control of ATIC.
- adenosine 5'-monophosphate is consumed under control of AMPD3 [PMID 1400401, 2345176].
- Each of ammonia, 2'-deoxyinosine is consumed under control of ADA.
- dADP is consumed under control of NME1, NME2, NME3, NME4, NME5, NME6, NME7.
- guanine is consumed under control of GDA [PMID 2372926, 3966794, 10075721, 19470646]; HPRT1 [PMID 1282899, 2738157, 3008106, 6300847, 6853490, 9132023 and 2 more]; PNP [PMID 6087295, 9305963].
- alpha-D-ribose 1-phosphate is consumed under control of PNP.
- adenosine is consumed under control of ADA [PMID 2166947, 2783588, 3182793, 6947796, 12381379, 15016824 and 2 more].
- 3',5'-cyclic GMP is consumed under control of PDE6A, PDE6B [PMID 1720239, 1722240, 2155175, 2161380, 2473195, 2835761 and 8 more].
- adenine is consumed under control of PNP [PMID 6087295, 9305963].
- 5-O-phosphono-alpha-D-ribofuranosyl diphosphate is consumed under control of APRT, HPRT1.
- IMP is consumed under control of IMPDH2.
- guanosine 5'-monophosphate is consumed under control of GUK1, NT5E.
- hypoxanthine is consumed under control of HPRT1 [PMID 1282899, 2738157, 3008106, 6093778, 6300847, 6853490 and 3 more]; PNP [PMID 6087295, 9305963, 14706628]; XDH [PMID 2610112, 7929072, 8670112, 17301077, 18538891, 18538892 and 1 more].
- 3',5'-cyclic AMP is consumed under control of PDE1A.
- GDP is consumed under control of NME5.
- inosine is consumed under control of PNP [PMID 114517, 1384322, 2104852, 3029074, 6087295, 6771276 and 2 more].
- 9H-xanthine is consumed under control of XDH [PMID 6094556, 8670112, 12637268, 17301077, 23203137].
- adenosine 5'-monophosphate is used to produce ammonium [PMID 1400401, 2345176].
- ammonia is used to produce adenosine 5'-monophosphate.
- dADP is used to produce dATP.
- guanine is used to produce 2'-deoxyguanosine, guanosine [PMID 2104852, 3029074, 6087295, 6771276, 9305963]; guanosine 5'-monophosphate; 9H-xanthine, ammonium [PMID 10075721, 19470646].
- alpha-D-ribose 1-phosphate is used to produce adenosine, guanosine.
- adenosine is used to produce ammonia [PMID 15926889, 20147294]; inosine [PMID 3182793, 12381379, 15016824, 15926889, 20147294].
- adenine is used to produce adenosine [PMID 6087295, 9305963].
- guanosine is used to produce guanine [PMID 2104852, 3029074, 6087295, 6771276, 9305963]; alpha-D-ribose 1-phosphate, guanosine 5'-monophosphate.
- ADP is used to produce ATP.
- 5-O-phosphono-alpha-D-ribofuranosyl diphosphate is used to produce IMP, guanosine 5'-monophosphate.
- guanosine 5'-monophosphate is used to produce ADP, GDP, guanosine.
- hypoxanthine is used to produce IMP; 9H-xanthine [PMID 1643670, 2713424, 3010873, 8248161, 8343533, 8670112 and 5 more].
- GDP is used to produce ADP.
- inosine is used to produce IMP, alpha-D-ribose 1-phosphate; hypoxanthine [PMID 2104852, 3029074, 6087295, 6771276, 9305963, 14706628].
- 9H-xanthine is used to produce 7,9-dihydro-1H-purine-2,6,8(3H)-trione [PMID 1643670, 8343533, 8670112, 11246119, 12632927, 12637268 and 5 more].
- 7,9-dihydro-1H-purine-2,6,8(3H)-trione is used to produce allantoin.
- xanthosine is used to produce alpha-D-ribose 1-phosphate.
- dGDP is used to produce dGTP.
- phosphate ion is used to produce alpha-D-ribose 1-phosphate, guanine, hypoxanthine.
- ADA controls production of ammonia; inosine [PMID 3182793, 6947796, 12381379, 15016824, 16221767].
- ADCY3 controls production of 3',5'-cyclic AMP [PMID 7814360, 12834807, 14734786].
- ALLC controls production of urea.
- AMPD3 controls production of ammonium [PMID 1400401, 1429593, 2345176, 9857047].
- GDA controls production of 9H-xanthine [PMID 2372926, 3966794, 10075721, 19470646]; ammonium [PMID 2372926, 3966794, 10075721, 19470646, 20023034].
- GMPS controls production of adenosine 5'-monophosphate [PMID 4073493]; guanosine 5'-monophosphate.
- GUCY2D controls production of 3',5'-cyclic GMP [PMID 1356371, 7777544, 7983048, 9119368, 9571173, 10037746 and 1 more].
- GUK1 controls production of ADP, GDP.
- HPRT1 controls production of IMP, guanosine 5'-monophosphate.
- Each of NME1, NME2, NME3, NME4, NME6, NME7 controls production of dATP.
- NME5 controls production of ADP, dATP.
- NT5E controls production of guanosine, inosine [PMID 1637327, 2129526, 3036115].
- PNP controls production of alpha-D-ribose 1-phosphate; 2'-deoxyguanosine, adenine, adenosine, guanosine [PMID 6087295, 9305963]; hypoxanthine [PMID 114517, 2104852, 3029074, 6087295, 6771276, 9305963 and 2 more].
- RRM1 controls production of dADP, dGDP.
- XDH controls production of 9H-xanthine [PMID 2610112, 8670112, 17301077, 18538891, 18538892, 23203137]; 7,9-dihydro-1H-purine-2,6,8(3H)-trione [PMID 6094556, 8670112, 9091892, 12637268, 17301077, 19158351 and 2 more].
- glycine reacts with 5-phospho-beta-D-ribosylamine.
- ammonia reacts with 2'-deoxyinosine.
- guanine reacts with 5-O-phosphono-alpha-D-ribofuranosyl diphosphate, alpha-D-ribose 1-phosphate.
- alpha-D-ribose 1-phosphate reacts with adenine.
- Each of guanosine, inosine reacts with phosphate ion.
- 5-O-phosphono-alpha-D-ribofuranosyl diphosphate reacts with hypoxanthine.